NQO2 (NAD(P)H dehydrogenase, quinone 2)
Signalling relations curated in SPIKE. Organism: Homo sapiens.

- Upstream: NFE2L2 regulates (effect not stated) NQO2 by transcription regulation [Wang 2006, PMID 16545679]
- Interacts with: GORASP2 (IP) [PMID 16189514, 16713569]; RHOB (Y2H) [PMID 19637314]; RELB (Y2H) [PMID 14743216, 17145710]